# Intestinal tissues
Organism: Homo sapiens
Source: UniProt tissue, tissue

Members (3):
- GPR20, HMGB2, MLXIPL